Causal activity model. Organism: Danio rerio.

1. activity of grhl3 [mutant phenotype: PMID 34570762]
   is causally upstream of or within epithelial structure maintenance [mutant phenotype: PMID 34570762]

Gene products: grhl3

Model: Epidermal cell maintenance under stress enabled by grhl3 Drer